Increase, Inflammation leads to Fibroproliferative airway lesions
Key event relationship 1839, AOP-Wiki
Upstream event: Increase, Inflammation
Downstream event: Fibroproliferative airway lesions

Part of:
- α-diketone-induced bronchiolitis obliterans (AOP 280)

Description:
In the absence of normal regeneration of damaged airway epithelium, dysregulated repair by epithelial cells that underwent epithelial-mesenchymal transition or by differentiated mesenchymal fibroblasts takes place. Excessive proliferation of the fibrotic cells and the deposition of extracellular matrix results in fibroproliferative lesions seen the smaller airways of patients suffering from bronchiolitis obliterans.

Biological plausibility:
Damage to the airway epithelium is usually efficiently repaired by proliferation and subsequent differentiation of specific airway progenitor cells. However, upon severe or repeated damage induction these progenitor cells become locally depleted. Under these conditions, adjacent mesenchymal proliferation is observed as an alternative way to repair the local injury. This dysregulated repair is characterized by excessive proliferation causing fibroproliferative airway lesions.

Empirical evidence:
In damaged airways of a-diketone exposed laboratory animals excessive proliferation of myofibroblasts is observed together with substantial deposition of extracellular matrix (Morgan et al 2016, Flake et al. 2017). Also in rats exposed to sulfur mustard, other agents damaging the epithelial layer of the airways (and causing bronchiolitis obliterans), persistent altered epithelial morphology was observed with sub-epithelial proliferation and significant collagen deposition (McGraw et al. 2017).

Uncertainties and inconsistencies:
Important insight in the development of bronchiolitis obliterans after a-diketone exposure is obtained using rats. Typically biopsies of the lungs are analysed for the presence of structural alterations in the respiratory tract. These biopsies are snapshots taken during the development of OB-like lesions. It is difficult to extract insight in the factors crucial during the gradual development of the observed fibroproliferative lesions.

References:
Morgan, D. L., Jokinen, M. P., Johnson, C. L., Price, H. C., Gwinn, W. M., Bousquet, R. W., & Flake, G. P. (2016). Chemical Reactivity and Respiratory Toxicity of the alpha-Diketone Flavoring Agents: 2,3-Butanedione, 2,3-Pentanedione, and 2,3-Hexanedione. Toxicologic Pathology, 44(5), 763–783. https://doi.org/10.1177/0192623316638962
Flake, G. P., & Morgan, D. L. (2017). Pathology of diacetyl and 2,3-pentanedione airway lesions in a rat model of obliterative bronchiolitis. Toxicology, 388, 40–47. https://doi.org/10.1016/j.tox.2016.10.013
McGraw, M. D., Rioux, J. S., Garlick, R. B., Rancourt, R. C., White, C. W., & Veress, L. A. (2017). Impaired proliferation and differentiation of the conducting airway epithelium associated with bronchiolitis obliterans after sulfur mustard inhalation injury in rats. Toxicological Sciences, 157(2), 399–409. https://doi.org/10.1093/toxsci/kfx057